natakalim
Homo sapiens, Comparative Toxicogenomics Database, MeSH C556401

Natakalim results in increased expression of protein:
- VASP (PMID 27890915)
